Pathway figure: Additional functional modules identified by ingenuity pathway analysis
Paper: A Large Scale Huntingtin Protein Interaction Network Implicates Rho GTPase Signaling Pathways in Huntington Disease. Cendrine Tourette, et al. J Biol Chem. 2014 Mar 7;289(10):6709-6726. PMC3945331, F5
Candidate Homo sapiens genes, from OCR of the figure and alias matching: DAXX, SOST, HTT, ARHGEF6, MAPK14, HIPK2, MDM2, FYN, EP300, ZYX, PIK3R2, MAX, ARHGEF7, AKT2, ITGB4, RASGRF1, VCL, WASL, DVL1, APC, MYLK, CTTN, FOS, AKT3, PAK2, GSN, SORBS1, MTOR, DNAJC21, DNAJB1, INSR, DNAJA1, EIF4B, DNAJC11, RPS18, SYMPK, AMPH, PTEN, APOB, DNAJB11, CLTA, HGS, UBB, HSPD1, BAG1, TSG101, AP2M1, PSMD7, UBE2K, RBX1, B2M, CREBBP, FTL, TXN

Caption: Additional functional modules identified by ingenuity pathway analysis. Proteins identified using IPA canonical pathways, but not significantly enriched in gene expression dysregulation, are represented as modules based on a combination of HDNet and HPRD interactions. Node shape indicates the interaction type (diamond indicates primary and hexagon indicates secondary) with HTT from HDNet data. Node color indicates dysregulation in gene expression (log2 fold-change is indicated; yellow indicates increased and blue indicates decreased). Solid lines indicate interaction from HDNet. Dashed lines indicate interactions from HPRD.
